UDPglucose:sinapate D-glucosyltransferase
KEGG reaction R02380

Equation:
UDP-glucose + Sinapate <=> UDP + 1-O-Sinapoyl-beta-D-glucose

Compounds:
- UDP (C00015, C9H14N2O12P2)
- UDP-glucose (C00029, C15H24N2O17P2)
- Sinapate (C00482, C11H12O5)
- 1-O-Sinapoyl-beta-D-glucose (C01175, C17H22O10)

Substrate-product pairs:
- UDP / UDP-glucose (RC00005)
- Sinapate / 1-O-Sinapoyl-beta-D-glucose (RC00523)

Pathways:
- Phenylpropanoid biosynthesis (map00940)
- Biosynthesis of secondary metabolites (map01110)

Enzymes:
- sinapate 1-glucosyltransferase (EC 2.4.1.120)
- hydroxycinnamate 4-beta-glucosyltransferase (EC 2.4.1.126)

Orthologs:
- sinapate 1-glucosyltransferase (BRT1, K13068): Arabidopsis UGT84A2, UGT84A1, UGT84A3, UGT84A4

Comment:
- ec 2.4.1.120 forms only glucose esters
- ec 2.4.1.126 forms a mixture of glucose esters and 4-glucosides (see R08533)

Cross-references:
- RHEA: 13308
